EC 5.5.1.11: dichloromuconate cycloisomerase

Class: Isomerases (EC 5.-.-.-) > Intramolecular lyases (EC 5.5.-.-) > Intramolecular lyases (EC 5.5.1.-)
Reaction catalysed:
- 2-(2,4-dichloro-5-oxo-2,5-dihydrofuryl)acetate = (2E,4E)-2,4-dichloromuconate + H(+)
Rhea reactions: 2-(2,4-dichloro-5-oxo-2,5-dihydrofuryl)acetate = (2E,4E)-2,4-dichloromuconate + H(+) (RHEA:17437)
Comments:
- The product of cyclisomerization of dichloro-cis,cis-muconate spontaneously eliminates chloride to produce cis-4-carboxymethylene-3-chlorobut-2-en-4-olide.
- Also acts, in the reverse direction, on cis,cis-muconate and its monochloro-derivatives, but with lower affinity.
- Not identical with EC 5.5.1.1 or EC 5.5.1.7.
